Operon: aes
Organism: Escherichia coli K-12 MG1655
Source: RegulonDB 14.5
Location: 499014-499973, reverse strand
Promoter sequences: the transcription start is the capital letter

Genes in order:
1. aes (b0476): acetylesterase

Transcription units:
- aes, from promoter aesp, start -78 from aes, sequence ggtggttaactgagcggcgaatgttaacacaatctgacgggagcgcgcgagacgcagccaGtttcaatatcagcaggcggg; ends at a mapped terminator. Weak evidence, PMID 9401025.
